EC 5.1.3.23: UDP-2,3-diacetamido-2,3-dideoxyglucuronic acid 2-epimerase (BRENDA)
Reaction: UDP-2,3-diacetamido-2,3-dideoxy-alpha-D-glucuronate = UDP-2,3-diacetamido-2,3-dideoxy-alpha-D-mannuronate
Class: Isomerases > Racemases and epimerases > Acting on carbohydrates and derivatives
Synonyms: 2,3-diacetamido-2,3-dideoxy-alpha-D-glucuronic acid 2-epimerase, UDP-2,3-diacetamido-2,3-dideoxy-alpha-D-glucuronic acid 2-epimerases, UDP-alpha-D-GlcNAc3NAcA 2-epimerase, UDP-GlcNAc3NAcA 2-epimerase, WbpI, WlbD
MetaCyc pathways: UDP-2,3-diacetamido-2,3-dideoxy-alpha-D-mannuronate biosynthesis

Protein in Bordetella pertussis: studied in [Sri Kannathasan 2001, Westman 2007a, Westman 2007b]
Natural substrates and products in Bordetella pertussis: UDP-2,3-diacetamido-2,3-dideoxy-alpha-D-glucuronate -> UDP-2,3-diacetamido-2,3-dideoxy-alpha-D-mannuronate (the enzyme participates in the the biosynthetic pathway for band-A trisaccharide of Bordetella pertussis) [Westman 2007a]
Substrates and products in Bordetella pertussis: UDP-2,3-diacetamido-2,3-dideoxy-alpha-D-glucuronate -> UDP-2,3-diacetamido-2,3-dideoxy-alpha-D-mannuronate (he enzyme is highly specific as UDP-alpha-D-GlcNAc, UDP-alpha-D-GlcNAcA (UDP-2-acetamido-2-deoxy-alpha-D-glucuronic acid) and UDP-alpha-D-GlcNAc3NAc (UDP-2,3-diacetamido-2,3-dideoxy-alpha-D-glucose) cannot act as substrates) [Westman 2007a]
Subunits in Bordetella pertussis: x * 42600, His6WlbD, SDS-PAGE [Westman 2007a]
Molecular weight in Bordetella pertussis: 42600 Da (x * 42600, His6WlbD, SDS-PAGE) [Westman 2007a]
pH optimum in Bordetella pertussis: 6 [Westman 2007a]
Temperature optimum in Bordetella pertussis: 30-37 °C [Westman 2007a]
Storage in Bordetella pertussis: His6-WlbD stored at -20°C in the presence of 25% glycerol retains activity for at least 4 weeks [Westman 2007a]
Crystal structure in Bordetella pertussis: crystals of the mutant Gln339Arg wlbD enzyme obtained by sitting-drop vapour diffusion, uncomplexed Gln339Arg and UDP-GlcNAc complex. Space group as P2(1)2(1)2(1), with unit-cell parameters a = 78, b = 91, c = 125 A, alpha = 78 A, b = 91 A, c = 90 A. The asymmetric unit contains two monomers and 53% solvent [Sri Kannathasan 2001]
Cloning in Bordetella pertussis: overexpression in Escherichia coli [Sri Kannathasan 2001]; His6WlbD is overexpressed in Escherichia coli RosettaTM cells [Westman 2007a]
Purification in Bordetella pertussis: recombinant [Westman 2007a]
Names used in Bordetella pertussis: WlbD [Sri Kannathasan 2001, Westman 2007a]; 2,3-diacetamido-2,3-dideoxy-alpha-D-glucuronic acid 2-epimerase [Westman 2007a]; UDP-2,3-diacetamido-2,3-dideoxy-alpha-D-glucuronic acid 2-epimerases [Westman 2007a]; UDP-alpha-D-GlcNAc3NAcA 2-epimerase [Westman 2007a]; UDP-GlcNAc3NAcA 2-epimerase [Westman 2007a]

Protein in Pseudomonas aeruginosa: serogroup O5 [Westman 2007a]; studied in [Westman 2007b]
Natural substrates and products in Pseudomonas aeruginosa: UDP-2,3-diacetamido-2,3-dideoxy-alpha-D-glucuronate -> UDP-2,3-diacetamido-2,3-dideoxy-alpha-D-mannuronate (the enzyme participates in the biosynthetic pathway for UDP-alpha-D-ManNAc3NAcA (UDP-2,3-diacetamido-2,3-dideoxy-alpha-D-mannuronic acid), an important precursor of the B-band lipopolysaccharide of Pseudomonas aeruginosa serotype O5) [Westman 2007a]
Substrates and products in Pseudomonas aeruginosa: UDP-2,3-diacetamido-2,3-dideoxy-alpha-D-glucuronate -> UDP-2,3-diacetamido-2,3-dideoxy-alpha-D-mannuronate (the enzyme is highly specific as UDP-alpha-D-GlcNAc, UDP-alpha-D-GlcNAcA (UDP-2-acetamido-2-deoxy-alpha-D-glucuronic acid) and UDP-alpha-D-GlcNAc3NAc (UDP-2,3-diacetamido-2,3-dideoxy-alpha-D-glucose) cannot act as substrates) [Westman 2007a]
Subunits in Pseudomonas aeruginosa: x * 40300, His6-WbpI, SDS-PAGE [Westman 2007a]
Molecular weight in Pseudomonas aeruginosa: 40300 Da (x * 40300, His6-WbpI, SDS-PAGE) [Westman 2007a]
pH optimum in Pseudomonas aeruginosa: 6 [Westman 2007a]
Temperature optimum in Pseudomonas aeruginosa: 30-37 °C [Westman 2007a]
Storage in Pseudomonas aeruginosa: His6-WbpI stored at -20°C in the presence of 25% glycerol retains activity for at least 4 weeks [Westman 2007a]
Cloning in Pseudomonas aeruginosa: His6-WbpI is overexpressed in Escherichia coli RosettaTM cells [Westman 2007a]
Purification in Pseudomonas aeruginosa: recombinant [Westman 2007a]
Names used in Pseudomonas aeruginosa: 2,3-diacetamido-2,3-dideoxy-alpha-D-glucuronic acid 2-epimerase [Westman 2007a]; UDP-2,3-diacetamido-2,3-dideoxy-alpha-D-glucuronic acid 2-epimerases [Westman 2007a]; UDP-alpha-D-GlcNAc3NAcA 2-epimerase [Westman 2007a]; UDP-GlcNAc3NAcA 2-epimerase [Westman 2007a]; WbpI [Westman 2007a]

Organism in unnamed organism: serotype O5 [Westman 2007b]

References:
[Sri Kannathasan 2001] Sri Kannathasan, V.; Staines, A.G.; Dong, C.J.; Field, R.A.; Preston, A.G.; Maskell, D.J.; Naismith, J.H. Overexpression, purification, crystallization and data collection on the Bordetella pertussis wlbD gene product, a putative UDP-GlcNAc 2'-epimerase (2001), Acta Crystallogr. Sect. D, 57, 1310-1312.
[Westman 2007a] Westman, E.L.; McNally, D.J.; Rejzek, M.; Miller, W.L.; Kannathasan, V.S.; Preston, A.; Maskell, D.J.; Field, R.A.; Brisson, J.R.; Lam, J.S. Identification and biochemical characterization of two novel UDP-2,3-diacetamido-2,3-dideoxy-alpha -D-glucuronic acid 2-epimerases from respiratory pathogens (2007), Biochem. J., 405, 123-130.
[Westman 2007b] Westman, E.L.; McNally, D.J.; Rejzek, M.; Miller, W.L.; Kannathasan, V.S.; Preston, A.; Maskell, D.; Field, R.A.; Brisson, J.R.; Lam, J.S. Identification and biochemical characterization of two novel UDP-2,3-diacetamido-2,3-dideoxy-alpha -D-glucuronic acid 2-epimerases from respiratory pathogens. [Erratum to document cited in CA147:229240] (2007), Biochem. J., 405, 625.